benzyloxycarbonyl-leucyl-glutamyl-histidyl-aspartic acid fluoromethyl ketone
Canis lupus familiaris, Comparative Toxicogenomics Database, MeSH C403754

Interactions in context:
- benzyloxycarbonyl-leucyl-glutamyl-histidyl-aspartic acid fluoromethyl ketone inhibits the reaction [4-phenylenediamine results in increased activity of CASP9 protein] (PMID 20156547)
